sodium arsenite (part 11 of 17)
Rattus norvegicus, Comparative Toxicogenomics Database, MeSH C017947

- thymoquinone inhibits the reaction [sodium arsenite results in decreased glutathione peroxidase activity], in Kidney (PMID 30558456)
- Zinc affects the reaction [sodium arsenite results in decreased glutathione peroxidase activity], in Cerebral Cortex (PMID 24184500)
- Zinc affects the reaction [sodium arsenite results in decreased glutathione peroxidase activity], in Cerebellum (PMID 24184500)
- Zinc affects the reaction [sodium arsenite results in decreased glutathione peroxidase activity], in Hippocampus (PMID 24184500)
- zingerone inhibits the reaction [[sodium arsenite results in increased abundance of Arsenic] which results in decreased glutathione peroxidase activity], in Kidney (PMID 36822304)
- Calcium affects the reaction [sodium arsenite results in increased glutathione transferase activity], in Cerebral Cortex (PMID 24184500)
- Calcium affects the reaction [sodium arsenite results in increased glutathione transferase activity], in Cerebellum (PMID 24184500)
- Calcium affects the reaction [sodium arsenite results in increased glutathione transferase activity], in Hippocampus (PMID 24184500)
- [Calcium co-treated with Zinc] affects the reaction [monoisoamyl-2,3-dimercaptosuccinate affects the reaction [sodium arsenite results in increased glutathione transferase activity]], in Cerebral Cortex (PMID 24184500)
- [Calcium co-treated with Zinc] affects the reaction [monoisoamyl-2,3-dimercaptosuccinate affects the reaction [sodium arsenite results in increased glutathione transferase activity]], in Cerebellum (PMID 24184500)
- [Calcium co-treated with Zinc] affects the reaction [monoisoamyl-2,3-dimercaptosuccinate affects the reaction [sodium arsenite results in increased glutathione transferase activity]], in Hippocampus (PMID 24184500)
- [Calcium co-treated with Zinc] affects the reaction [sodium arsenite results in increased glutathione transferase activity], in Cerebral Cortex (PMID 24184500)
- [Calcium co-treated with Zinc] affects the reaction [sodium arsenite results in increased glutathione transferase activity], in Cerebellum (PMID 24184500)
- [Calcium co-treated with Zinc] affects the reaction [sodium arsenite results in increased glutathione transferase activity], in Hippocampus (PMID 24184500)
- [Dichlorvos co-treated with sodium arsenite] results in increased glutathione transferase activity, in Erythrocytes (PMID 25895260)
- Lithium Carbonate promotes the reaction [sodium arsenite results in decreased glutathione transferase activity], in Erythrocytes (PMID 28988373)
- monoisoamyl-2,3-dimercaptosuccinate affects the reaction [sodium arsenite results in increased glutathione transferase activity], in Cerebral Cortex (PMID 24184500)
- monoisoamyl-2,3-dimercaptosuccinate affects the reaction [sodium arsenite results in increased glutathione transferase activity], in Cerebellum (PMID 24184500)
- monoisoamyl-2,3-dimercaptosuccinate affects the reaction [sodium arsenite results in increased glutathione transferase activity], in Hippocampus (PMID 24184500)
- sodium arsenite results in decreased glutathione transferase activity, in Erythrocytes (PMID 28988373)
- sodium arsenite results in decreased glutathione transferase activity, in Testis (PMID 29702248)
- sodium arsenite results in decreased glutathione transferase activity, in Uterus (PMID 31429093)
- [sodium arsenite results in increased abundance of Arsenic] which results in increased glutathione transferase activity, in Testis (PMID 33171135, 36757007)
- [sodium arsenite results in increased abundance of Arsenic] which results in increased glutathione transferase activity, in Epididymis (PMID 36757007)
- sodium arsenite results in increased glutathione transferase activity, in Erythrocytes (PMID 25895260, 29657918)
- sodium arsenite results in increased glutathione transferase activity, in Cerebral Cortex (PMID 24184500)
- sodium arsenite results in increased glutathione transferase activity, in Cerebellum (PMID 24184500)
- sodium arsenite results in increased glutathione transferase activity, in Hippocampus (PMID 24184500)
- sodium arsenite results in increased glutathione transferase activity, in Liver (PMID 29657918)
- Zinc affects the reaction [sodium arsenite results in increased glutathione transferase activity], in Cerebral Cortex (PMID 24184500)
- Zinc affects the reaction [sodium arsenite results in increased glutathione transferase activity], in Cerebellum (PMID 24184500)
- Zinc affects the reaction [sodium arsenite results in increased glutathione transferase activity], in Hippocampus (PMID 24184500)
- sodium arsenite results in increased glutathione transmembrane transport, in Astrocytes, Cells, Cultured (PMID 23542460)
- sodium arsenite results in decreased glycine biosynthetic process, in Liver (PMID 29935397)
- sodium arsenite results in decreased glycine biosynthetic process, in Kidney (PMID 29935397)
- sodium arsenite affects glycogen metabolic process, in Liver (PMID 34920032)
- [sodium arsenite affects glycogen metabolic process] which results in decreased abundance of Glycogen, in Liver (PMID 34920032)
- sodium arsenite results in decreased G protein-coupled acetylcholine receptor signaling pathway, in Frontal Lobe (PMID 24517892)
- sodium arsenite results in decreased G protein-coupled acetylcholine receptor signaling pathway, in Hippocampus (PMID 24517892)
- [[sodium arsenite results in increased abundance of Arsenic] co-treated with [Sodium Fluoride results in increased abundance of Fluorides]] affects gravitaxis (PMID 33609566)
- [sodium arsenite results in increased abundance of Arsenic] which results in increased grooming behavior (PMID 38056122)
- Gallic Acid inhibits the reaction [sodium arsenite results in decreased hemoglobin biosynthetic process], in Blood (PMID 30472295)
- [Lithium Carbonate co-treated with sodium arsenite] results in decreased hemoglobin biosynthetic process, in Blood (PMID 28988373)
- sodium arsenite results in decreased hemoglobin biosynthetic process, in Blood (PMID 30472295)
- sodium arsenite results in decreased hemoglobin biosynthetic process, in Erythrocytes (PMID 28988373)
- [Ascorbic Acid co-treated with alpha-Tocopherol] inhibits the reaction [sodium arsenite affects hemoglobin metabolic process], in Blood (PMID 37704839)
- sodium arsenite affects hemoglobin metabolic process (PMID 24620584)
- sodium arsenite affects hemoglobin metabolic process, in Blood (PMID 37704839)
- Gallic Acid inhibits the reaction [sodium arsenite results in decreased hemopoiesis], in Blood (PMID 30472295)
- sodium arsenite results in decreased hemopoiesis, in Blood (PMID 30472295)
- [[sodium arsenite results in increased abundance of Arsenic] which results in increased hepatic stellate cell activation] which results in increased expression of ACTA2 protein, in Hepatic Stellate Cells (PMID 37999580)
- sodium arsenite results in decreased histone H3-K18 acetylation, in Liver (PMID 37368603)
- [sodium arsenite results in decreased histone H3-K18 acetylation] which results in decreased expression of HSPA1A mRNA, in Liver (PMID 37368603)
- [sodium arsenite results in decreased histone H3-K18 acetylation] which results in decreased expression of HSPB8 mRNA, in Liver (PMID 37368603)
- [sodium arsenite results in decreased histone H3-K18 acetylation] which results in increased positive regulation of response to oxidative stress, in Liver (PMID 37368603)
- [sodium arsenite results in increased abundance of Arsenic] which results in decreased histone H3-K18 acetylation, in Liver (PMID 37999580)
- sodium arsenite results in decreased histone H3-K4 acetylation, in Brain, Hippocampus (PMID 38578163)
- sodium arsenite results in increased histone H3-K4 demethylation, in Brain, Hippocampus (PMID 38578163)
- sodium arsenite results in decreased histone H3-K9 dimethylation, in Testis (PMID 30557709)
- sodium arsenite results in increased histone H3K9me2 methyltransferase activity, in Brain, Hippocampus (PMID 38578163)
- sodium arsenite results in decreased histone H3-K9 methylation, in Testis (PMID 30557709)
- sodium arsenite results in increased histone H3K9 methyltransferase activity, in Brain, Hippocampus (PMID 38578163)
- sodium arsenite results in increased histone H3-K9 trimethylation, in Testis (PMID 30557709)
- [sodium arsenite results in increased histone H3-K9 trimethylation] which results in decreased expression of CYP11A1 mRNA, in Testis (PMID 30557709)
- [sodium arsenite results in increased histone H3-K9 trimethylation] which results in decreased expression of CYP17A1 mRNA, in Testis (PMID 30557709)
- [sodium arsenite results in increased histone H3-K9 trimethylation] which results in decreased expression of HSD17B1 mRNA, in Testis (PMID 30557709)
- [sodium arsenite results in increased histone H3-K9 trimethylation] which results in decreased expression of STAR mRNA, in Testis (PMID 30557709)
- Polysaccharides inhibits the reaction [[sodium arsenite results in increased homocysteine biosynthetic process] which results in increased abundance of Homocysteine], in Serum (PMID 31163222)
- sodium arsenite results in increased homocysteine biosynthetic process, in Serum (PMID 31163222)
- [sodium arsenite results in increased homocysteine biosynthetic process] which results in increased abundance of Homocysteine, in Serum (PMID 31163222)
- Succimer inhibits the reaction [[sodium arsenite results in increased homocysteine biosynthetic process] which results in increased abundance of Homocysteine], in Serum (PMID 31163222)
- sodium arsenite affects homocysteine metabolic process, in Serum (PMID 31199764)
- [sodium arsenite affects homocysteine metabolic process] which results in increased abundance of Homocysteine, in Serum (PMID 31199764)
- N-(1,2,3,5,6,7-hexahydro-S-indacen-4-ylcarbamoyl)-4-(2-hydroxy-2-propanyl)-2-furansulfonamide inhibits the reaction [[sodium arsenite affects hyaluronan metabolic process] which results in increased abundance of Hyaluronic Acid], in Serum (PMID 38564859)
- sodium arsenite affects hyaluronan metabolic process, in Serum (PMID 38564859)
- [sodium arsenite affects hyaluronan metabolic process] which results in increased abundance of Hyaluronic Acid, in Serum (PMID 38564859)
- lead acetate promotes the reaction [sodium arsenite results in increased hydrogen peroxide biosynthetic process], in Testis (PMID 30510688)
- lead acetate promotes the reaction [sodium arsenite results in increased hydrogen peroxide biosynthetic process], in Epididymis (PMID 30510688)
- sodium arsenite promotes the reaction [lead acetate results in increased hydrogen peroxide biosynthetic process], in Testis (PMID 30510688)
- sodium arsenite promotes the reaction [lead acetate results in increased hydrogen peroxide biosynthetic process], in Epididymis (PMID 30510688)
- sodium arsenite results in increased hydrogen peroxide biosynthetic process, in Liver (PMID 29657918)
- sodium arsenite results in increased hydrogen peroxide biosynthetic process, in Erythrocytes (PMID 29657918)
- sodium arsenite results in increased hydrogen peroxide biosynthetic process, in Testis (PMID 30510688)
- sodium arsenite results in increased hydrogen peroxide biosynthetic process, in Epididymis (PMID 30510688)
- sodium arsenite results in decreased hydrogen peroxide catabolic process, in Brain, Mitochondria (PMID 20558743)
- sodium arsenite inhibits the reaction [Ketoprofen inhibits the reaction [Carrageenan affects inflammatory response]] (PMID 22236721)
- [sodium arsenite results in increased abundance of Arsenic] which results in increased inflammatory response, in Heart (PMID 37906532)
- sodium arsenite results in increased inflammatory response, in Liver (PMID 34251737)
- sulforaphane inhibits the reaction [[sodium arsenite results in increased abundance of Arsenic] which results in increased inflammatory response], in Heart (PMID 37906532)
- [sodium arsenite results in increased abundance of Arsenic] which affects insulin receptor signaling pathway, in Pancreas (PMID 39657381)
- [[sodium arsenite results in increased abundance of Arsenic] which affects insulin receptor signaling pathway] which results in decreased phosphorylation of AKT1 protein, in Pancreas (PMID 39657381)
- [[sodium arsenite results in increased abundance of Arsenic] which affects insulin receptor signaling pathway] which results in increased phosphorylation of IRS1 protein, in Pancreas (PMID 39657381)
- [sodium arsenite results in increased abundance of Arsenic] which results in decreased insulin receptor signaling pathway, in Insulin-Secreting Cells, Cell Line, Tumor (PMID 39657381)
- sodium arsenite affects iron ion homeostasis, in Serum (PMID 32593899, 37730054)
- sodium arsenite affects iron ion homeostasis, in Liver (PMID 32593899, 37730054)
- [sodium arsenite affects iron ion homeostasis] which results in decreased abundance of Iron, in Liver (PMID 37730054)
- [sodium arsenite affects iron ion homeostasis] which results in increased abundance of Iron, in Serum (PMID 32593899, 37730054)
- [sodium arsenite affects iron ion homeostasis] which results in increased abundance of Iron, in Liver (PMID 32593899)
- Acetylcysteine inhibits the reaction [[sodium arsenite results in increased abundance of Arsenic] which results in increased lactate dehydrogenase activity], in Serum (PMID 32402895)
- coenzyme Q10 inhibits the reaction [sodium arsenite results in increased lactate dehydrogenase activity], in Serum (PMID 27174133)
- Curcumin inhibits the reaction [sodium arsenite results in increased lactate dehydrogenase activity], in Uterus (PMID 31199764)
- ferulic acid inhibits the reaction [[sodium arsenite results in increased abundance of Arsenic] which results in increased lactate dehydrogenase activity], in Serum (PMID 31584213)
- naringin inhibits the reaction [sodium arsenite results in increased lactate dehydrogenase activity], in Serum (PMID 27174133)
- Polysaccharides inhibits the reaction [sodium arsenite results in increased lactate dehydrogenase activity], in Serum (PMID 31163222)
- [sodium arsenite results in increased abundance of Arsenic] which results in increased lactate dehydrogenase activity, in Serum (PMID 31584213, 32402895)
- sodium arsenite results in increased lactate dehydrogenase activity, in Serum (PMID 27174133, 31163222)
- sodium arsenite results in increased lactate dehydrogenase activity, in Uterus (PMID 31199764)
- Succimer inhibits the reaction [[sodium arsenite results in increased abundance of Arsenic] which results in increased lactate dehydrogenase activity], in Serum (PMID 32402895)
- Succimer inhibits the reaction [sodium arsenite results in increased lactate dehydrogenase activity], in Serum (PMID 31163222)
- carvacrol inhibits the reaction [[sodium arsenite results in increased L-alanine:2-oxoglutarate aminotransferase activity] which results in increased activity of GPT protein], in Serum (PMID 39318027)
- sodium arsenite results in increased L-alanine:2-oxoglutarate aminotransferase activity, in Serum (PMID 39318027)
- [sodium arsenite results in increased L-alanine:2-oxoglutarate aminotransferase activity] which results in increased activity of GPT protein, in Serum (PMID 39318027)
- N-(1,2,3,5,6,7-hexahydro-S-indacen-4-ylcarbamoyl)-4-(2-hydroxy-2-propanyl)-2-furansulfonamide inhibits the reaction [sodium arsenite results in increased laminin complex], in Serum (PMID 38564859)
- sodium arsenite results in increased laminin complex, in Serum (PMID 38564859)
- ferulic acid inhibits the reaction [[[sodium arsenite results in increased abundance of Arsenic] which affects L-ascorbic acid metabolic process] which results in decreased abundance of Ascorbic Acid], in Heart (PMID 31584213)
- [sodium arsenite results in increased abundance of Arsenic] which affects L-ascorbic acid metabolic process, in Heart (PMID 31584213)
- [[sodium arsenite results in increased abundance of Arsenic] which affects L-ascorbic acid metabolic process] which results in decreased abundance of Ascorbic Acid, in Heart (PMID 31584213)
- Acetylcysteine inhibits the reaction [[sodium arsenite results in increased abundance of Arsenic] which results in increased L-aspartate:2-oxoglutarate aminotransferase activity], in Serum (PMID 32402895)
- Bosentan inhibits the reaction [[sodium arsenite results in increased abundance of Arsenic] which results in increased L-aspartate:2-oxoglutarate aminotransferase activity], in Serum (PMID 33026618)
- carvacrol inhibits the reaction [sodium arsenite results in increased L-aspartate:2-oxoglutarate aminotransferase activity], in Serum (PMID 39318027)
- ferulic acid inhibits the reaction [[sodium arsenite results in increased abundance of Arsenic] which results in increased L-aspartate:2-oxoglutarate aminotransferase activity], in Serum (PMID 31584213)
- Hesperidin inhibits the reaction [sodium arsenite results in increased L-aspartate:2-oxoglutarate aminotransferase activity], in Serum (PMID 30066062)
- Melatonin inhibits the reaction [[sodium arsenite results in increased abundance of Arsenic] which results in increased L-aspartate:2-oxoglutarate aminotransferase activity], in Serum (PMID 38229313)
- [[sodium arsenite results in increased abundance of Arsenic] co-treated with [Sodium Fluoride results in increased abundance of Fluorides]] affects L-aspartate:2-oxoglutarate aminotransferase activity, in Corpus Striatum (PMID 33609566)
- [sodium arsenite results in increased abundance of Arsenic] which results in decreased L-aspartate:2-oxoglutarate aminotransferase activity, in Prefrontal Cortex (PMID 39079579)
- [sodium arsenite results in increased abundance of Arsenic] which results in increased L-aspartate:2-oxoglutarate aminotransferase activity, in Serum (PMID 31584213, 32402895, 33026618)
- sodium arsenite results in increased L-aspartate:2-oxoglutarate aminotransferase activity, in Serum (PMID 30066062, 30144451, 39318027)
- Succimer inhibits the reaction [[sodium arsenite results in increased abundance of Arsenic] which results in increased L-aspartate:2-oxoglutarate aminotransferase activity], in Serum (PMID 32402895)
- 4,4',4''-(4-propyl-((1)H)-pyrazole-1,3,5-triyl) tris-phenol inhibits the reaction [[sodium arsenite results in increased abundance of Arsenic] which results in decreased learning], in Hippocampus, Neurons (PMID 35993674)
- benzyloxycarbonylvalyl-alanyl-aspartyl fluoromethyl ketone inhibits the reaction [[sodium arsenite results in increased abundance of Arsenic] which results in decreased learning], in Hippocampus, Neurons (PMID 35993674)
- IL1RN protein inhibits the reaction [[4,4',4''-(4-propyl-((1)H)-pyrazole-1,3,5-triyl) tris-phenol results in increased abundance of sodium arsenite] which results in decreased learning], in Hippocampus, Neurons (PMID 35993674)
- Lithium Chloride inhibits the reaction [[sodium arsenite results in increased abundance of Arsenic] which results in decreased learning], in Hippocampus, Neurons (PMID 35993674)
- sodium arsenite results in decreased learning, in Brain (PMID 38578163)
- [sodium arsenite results in increased abundance of Arsenic] which results in decreased learning (PMID 29233033)
- [sodium arsenite results in increased abundance of Arsenic] which results in decreased learning, in Hippocampus, Neurons (PMID 35993674)
- [zinc chloride results in increased abundance of Zinc] inhibits the reaction [[sodium arsenite results in increased abundance of Arsenic] which results in decreased learning] (PMID 29233033)
- sodium arsenite results in increased leukocyte chemotaxis involved in inflammatory response, in Epididymis (PMID 30291770)
- sodium arsenite results in increased leukocyte chemotaxis involved in inflammatory response, in Testis (PMID 30291770)
- [Ascorbic Acid co-treated with alpha-Tocopherol] inhibits the reaction [sodium arsenite affects leukocyte homeostasis], in Blood (PMID 37704839)
- Gallic Acid inhibits the reaction [sodium arsenite affects leukocyte homeostasis], in Blood (PMID 30472295)
- [Lithium Carbonate co-treated with sodium arsenite] affects leukocyte homeostasis, in Blood (PMID 28988373)
- [[Lithium Carbonate co-treated with sodium arsenite] affects leukocyte homeostasis] which affects lymphocyte homeostasis, in Blood (PMID 28988373)
- sodium arsenite affects leukocyte homeostasis, in Blood (PMID 30472295, 37704839)
- carvacrol inhibits the reaction [sodium arsenite results in increased leukocyte migration involved in inflammatory response], in Liver (PMID 39318027)
- ebselen inhibits the reaction [sodium arsenite results in increased leukocyte migration involved in inflammatory response], in Kidney (PMID 30558456)
- Ellagic Acid inhibits the reaction [sodium arsenite results in increased leukocyte migration involved in inflammatory response], in Liver (PMID 29935397)
- Ellagic Acid inhibits the reaction [sodium arsenite results in increased leukocyte migration involved in inflammatory response], in Kidney (PMID 29935397)
- Gallic Acid inhibits the reaction [sodium arsenite results in increased leukocyte migration involved in inflammatory response], in Heart (PMID 30472295)
- Melatonin inhibits the reaction [[sodium arsenite results in increased abundance of Arsenic] which results in increased leukocyte migration involved in inflammatory response], in Aorta (PMID 35598369)
- Melatonin inhibits the reaction [[sodium arsenite results in increased abundance of Arsenic] which results in increased leukocyte migration involved in inflammatory response], in Liver (PMID 38229313)
- N-(1,2,3,5,6,7-hexahydro-S-indacen-4-ylcarbamoyl)-4-(2-hydroxy-2-propanyl)-2-furansulfonamide inhibits the reaction [sodium arsenite results in increased leukocyte migration involved in inflammatory response], in Liver (PMID 38564859)
- Ozone inhibits the reaction [sodium arsenite results in increased leukocyte migration involved in inflammatory response], in Liver (PMID 36437433)
- [sodium arsenite results in increased abundance of Arsenic] which results in increased leukocyte migration involved in inflammatory response, in Kidney (PMID 36822304)
- [sodium arsenite results in increased abundance of Arsenic] which results in increased leukocyte migration involved in inflammatory response, in Aorta (PMID 35598369)
- [sodium arsenite results in increased abundance of Arsenic] which results in increased leukocyte migration involved in inflammatory response, in Liver (PMID 38229313)
- [sodium arsenite results in increased abundance of Arsenic] which results in increased leukocyte migration involved in inflammatory response, in Prostate (PMID 38909693)
- [sodium arsenite results in increased abundance of Arsenic] which results in increased leukocyte migration involved in inflammatory response, in Pancreas, Islets of Langerhans (PMID 39657381)
- sodium arsenite results in increased leukocyte migration involved in inflammatory response, in Liver (PMID 29459688, 29935397, 36437433)
- sodium arsenite results in increased leukocyte migration involved in inflammatory response, in Heart (PMID 30472295)
- sodium arsenite results in increased leukocyte migration involved in inflammatory response, in Kidney (PMID 29935397, 30558456)
- thymoquinone inhibits the reaction [sodium arsenite results in increased leukocyte migration involved in inflammatory response], in Kidney (PMID 30558456)
- zingerone inhibits the reaction [[sodium arsenite results in increased abundance of Arsenic] which results in increased leukocyte migration involved in inflammatory response], in Kidney (PMID 36822304)
- [Ascorbic Acid co-treated with alpha-Tocopherol] inhibits the reaction [sodium arsenite results in increased leukocyte proliferation], in Spleen, Leukocytes (PMID 37704839)
- sodium arsenite results in decreased leukocyte proliferation, in Spleen, Leukocytes (PMID 37704839)
- [sodium arsenite results in increased abundance of Arsenic] which affects Leydig cell differentiation, in Leydig Cells (PMID 33171135)
- 3,4-dihydroxyphenylethanol inhibits the reaction [sodium arsenite results in increased lipid catabolic process], in Brain (PMID 29497947)
- Acetylcarnitine inhibits the reaction [sodium arsenite results in increased lipid catabolic process], in Liver (PMID 29278859)
- Acetylcysteine inhibits the reaction [[[sodium arsenite results in increased abundance of Arsenic] which affects lipid catabolic process] which results in increased abundance of Malondialdehyde], in Uterus (PMID 32402895)
- Bosentan inhibits the reaction [[[sodium arsenite results in increased abundance of Arsenic] which affects lipid catabolic process] which results in increased abundance of Thiobarbituric Acid Reactive Substances], in Kidney (PMID 33026618)
- Bosentan inhibits the reaction [[[sodium arsenite results in increased abundance of Arsenic] which affects lipid catabolic process] which results in increased abundance of Thiobarbituric Acid Reactive Substances], in Liver (PMID 33026618)
- Calcium affects the reaction [sodium arsenite results in increased lipid catabolic process], in Cerebral Cortex (PMID 24184500)
- Calcium affects the reaction [sodium arsenite results in increased lipid catabolic process], in Cerebellum (PMID 24184500)
- Calcium affects the reaction [sodium arsenite results in increased lipid catabolic process], in Hippocampus (PMID 24184500)
- [Calcium co-treated with Zinc] affects the reaction [monoisoamyl-2,3-dimercaptosuccinate affects the reaction [sodium arsenite results in increased lipid catabolic process]], in Cerebral Cortex (PMID 24184500)
- [Calcium co-treated with Zinc] affects the reaction [monoisoamyl-2,3-dimercaptosuccinate affects the reaction [sodium arsenite results in increased lipid catabolic process]], in Cerebellum (PMID 24184500)
- [Calcium co-treated with Zinc] affects the reaction [monoisoamyl-2,3-dimercaptosuccinate affects the reaction [sodium arsenite results in increased lipid catabolic process]], in Hippocampus (PMID 24184500)
- [Calcium co-treated with Zinc] affects the reaction [sodium arsenite results in increased lipid catabolic process], in Cerebral Cortex (PMID 24184500)
- [Calcium co-treated with Zinc] affects the reaction [sodium arsenite results in increased lipid catabolic process], in Cerebellum (PMID 24184500)
- [Calcium co-treated with Zinc] affects the reaction [sodium arsenite results in increased lipid catabolic process], in Hippocampus (PMID 24184500)
- Centella asiatica extract inhibits the reaction [sodium arsenite results in increased lipid catabolic process], in Brain (PMID 16389662)
- Centella asiatica extract inhibits the reaction [sodium arsenite results in increased lipid catabolic process], in Liver (PMID 16389662)
- chrysin inhibits the reaction [sodium arsenite results in increased lipid catabolic process], in Liver (PMID 29308674)
- chrysin inhibits the reaction [sodium arsenite results in increased lipid catabolic process], in Blood (PMID 29308674)
- chrysin inhibits the reaction [sodium arsenite results in increased lipid catabolic process], in Brain (PMID 29308674)
- coenzyme Q10 inhibits the reaction [sodium arsenite results in increased lipid catabolic process], in Heart (PMID 27174133)
- Curcumin analog inhibits the reaction [sodium arsenite results in increased lipid catabolic process], in Liver (PMID 24347089)
- Curcumin inhibits the reaction [[sodium arsenite affects lipid catabolic process] which results in increased abundance of Malondialdehyde], in Uterus (PMID 31199764)
- Curcumin inhibits the reaction [sodium arsenite results in increased lipid catabolic process], in Liver (PMID 24347089)
- ebselen inhibits the reaction [sodium arsenite results in increased lipid catabolic process], in Kidney (PMID 30558456)
- Ellagic Acid inhibits the reaction [sodium arsenite results in increased lipid catabolic process], in Liver (PMID 29935397)
- Ellagic Acid inhibits the reaction [sodium arsenite results in increased lipid catabolic process], in Kidney (PMID 29935397)
- Ellagic Acid inhibits the reaction [sodium arsenite results in increased lipid catabolic process], in Brain (PMID 29455002)
- Ellagic Acid inhibits the reaction [sodium arsenite results in increased lipid catabolic process], in Testis (PMID 29864931)
- ferulic acid inhibits the reaction [[[sodium arsenite results in increased abundance of Arsenic] which affects lipid catabolic process] which results in increased abundance of Lipid Peroxides], in Heart (PMID 31584213)
- Gallic Acid inhibits the reaction [sodium arsenite results in increased lipid catabolic process], in Heart (PMID 30472295)
- Gallic Acid inhibits the reaction [sodium arsenite results in increased lipid catabolic process], in Spleen (PMID 30472295)
- Hesperidin inhibits the reaction [[sodium arsenite affects lipid catabolic process] which results in increased abundance of Malondialdehyde], in Liver (PMID 30066062)
- Hesperidin inhibits the reaction [[sodium arsenite affects lipid catabolic process] which results in increased abundance of Malondialdehyde], in Kidney (PMID 30066062)
- lead acetate promotes the reaction [sodium arsenite results in increased lipid catabolic process], in Testis (PMID 30510688)
- lead acetate promotes the reaction [sodium arsenite results in increased lipid catabolic process], in Epididymis (PMID 30510688)
- Lithium Carbonate promotes the reaction [sodium arsenite results in increased lipid catabolic process], in Erythrocytes (PMID 28988373)
- monoisoamyl-2,3-dimercaptosuccinate affects the reaction [sodium arsenite results in increased lipid catabolic process], in Cerebral Cortex (PMID 24184500)
- monoisoamyl-2,3-dimercaptosuccinate affects the reaction [sodium arsenite results in increased lipid catabolic process], in Cerebellum (PMID 24184500)
